MNXR189860: Selenocysteine synthase

Reaction: L-Selenocysteinyl-tRNA(Sec) (MNXM1104770) + phosphate (MNXM9) = selenophosphate (MNXM1339) + 3 H(+) (MNXM1) + Ser-tRNA(Sec) polyanion (MNXM90476)
Mass and charge balanced.
EC numbers: 2.9.1.1 (L-seryl-tRNA(Sec) selenium transferase)

The same reaction in each source database:
- BiGG SELCYSS (Selenocysteine synthase): H+ + Phosphate + L-Selenocysteinyl-tRNA(Sec) = Selenophosphate + L-Seryl-tRNA(Sec)
- BiGG SLCS (Selenocysteine synthase): Phosphate + L-Selenocysteinyl-tRNA(Sec) = Selenophosphate + L-Seryl-tRNA(Sec)
